# yjaZ

Organism: Escherichia coli K-12 MG1655
Source: RegulonDB 14.5
Location: 4189786-4190325, forward strand
Promoter sequences: the transcription start is the capital letter

Genes in order:
1. yjaZ (b3989): protein YjaZ

Transcription units:
- yjaZ, from promoter yjaZp (sigma32), start -33 from yjaZ, sequence agatgactaatatcctgaaactgactgaactaattgagtcaaactcggcaaggattcgatActattcctgtgtaactttct; ends at a mapped terminator. Strong evidence, PMID 2160943.
